EC 1.2.1.101: L-tyrosine reductase (BRENDA)
Reaction: L-tyrosinal + NADP+ + AMP + diphosphate = L-tyrosine + NADPH + H+ + ATP
Class: Oxidoreductases > Acting on the aldehyde or oxo group of donors > With NAD+ or NADP+ as acceptor
Synonyms: InaA, InbA, L-tyrosine reductase LnaA, L-tyrosine reductase LnbA, L-tyrosine reductases LnaA, L-tyrosine reductases LnbA

Protein:
- lnaA (B8NTZ9); Aspergillus flavus, Aspergillus flavus ATCC 200026 [Forseth 2013, Kalb 2014]

Natural substrates and products:
- L-tyrosine + NADPH + H+ + ATP -> L-tyrosinal + NADP+ + AMP + diphosphate (the lna and lnb biosynthetic pathways appear to be part of a signaling network that controls the formation of sclerotia, a resilient overwintering structure); Aspergillus flavus, Aspergillus flavus ATCC 200026 [Forseth 2013]

Substrates and products:
- D-tyrosine + NADPH + H+ + ATP -> D-tyrosinal + NADP+ + AMP + diphosphate (LnaA is somewhat D/L-unspecific and also activates D-Tyr); Aspergillus flavus, Aspergillus flavus ATCC 200026 [Forseth 2013]
- L-tyrosine + NADPH + H+ + ATP -> L-tyrosinal + NADP+ + AMP + diphosphate; Aspergillus flavus, Aspergillus flavus ATCC 200026 [Kalb 2014]
- L-tyrosine + NADPH + H+ + ATP -> L-tyrosinal + NADP+ + AMP + diphosphate (LnaA is somewhat D/L-unspecific and also activates D-Tyr); Aspergillus flavus, Aspergillus flavus ATCC 200026 [Forseth 2013]
- L-tyrosine + NADPH + H+ + ATP -> L-tyrosinal + NADP+ + AMP + diphosphate (LnbA specifically activates L-Tyr); Aspergillus flavus [Forseth 2013]

Function:
- malfunction (in the DlnaA, KD::lnbA double-mutant strain, in which both the lna and lnb pathways are disrupted, formation of sclerotia is strongly suppressed relative to the wild-type); Aspergillus flavus [Forseth 2013]
- physiological function (the lna and lnb biosynthetic pathways appear to be part of a signaling network that controls the formation of sclerotia, a resilient overwintering structure); Aspergillus flavus [Forseth 2013]

pH optimum:
- 7 (assay at); Aspergillus flavus [Kalb 2014]

Temperature optimum:
- 30 °C (assay at); Aspergillus flavus [Kalb 2014]

Names used:
- L-tyrosine reductase LnaA; Aspergillus flavus [Forseth 2013]
- L-tyrosine reductase LnbA; Aspergillus flavus [Forseth 2013]
- L-tyrosine reductases LnaA; Aspergillus flavus [Kalb 2014]
- L-tyrosine reductases LnbA; Aspergillus flavus [Kalb 2014]

References:
[Forseth 2013] Forseth, R.; Amaike, S.; Schwenk, D.; Affeldt, K.; Hoffmeister, D.; Schroeder, F.; Keller, N. Homologous NRPS-like gene clusters mediate redundant small-molecule biosynthesis in Aspergillus flavus (2013), Angew. Chem. Int. Ed. Engl., 52, 1590-1594 .
[Kalb 2014] Kalb, D.; Lackner, G.; Hoffmeister, D. Functional and phylogenetic divergence of fungal adenylate-forming reductases (2014), Appl. Environ. Microbiol., 80, 6175-6183 .